Automatic matches of the figure's words to Homo sapiens gene names (unchecked): NRG1, ERBB4, ERBB2

Caption: Schematic diagram of the NRG1-ERBB4-NRG1 autocrine pathway. Genetic manipulation of ERBB4 into MSC provides irreplaceable partner to ERBB2, the latter of which forms an ERBB2/ERBB4 heterodimer that binds to its ligand NRG1. ERBB4 can bind to NRG1 by forming a homodimer. Activation of the NRG1-ERBB pathway in MSC-ERBB4 enhances cell mobility and anti-apoptosis through the phosphorylation of Akt. Overexpressing ERBB4 in turn regulates the synthesis and secretion of NRG1. The released NRG1 contributes to restore the declined NRG1 level in the infarcted region and support cell growth, dividing and anti-apoptosis of cardiomyocytes. By ERBB4 overexpression in MSCs, we figured out a novel approach that benefits both MSCs and cardiomyocytes, and enable an effective myocardial repair after ischemia
Paper: Activation of NRG1-ERBB4 signaling potentiates mesenchymal stem cell-mediated myocardial repairs following myocardial infarction. X Liang, et al. Cell Death Dis. 2015 May;6(5):e1765. PMC4669719, F8
Pathway figure: Schematic diagram of the NRG1-ERBB4-NRG1 autocrine pathway
